Pathway figure: Proposed metabolic pathway of date seed polyphenols in human
Paper: Urine Metabolites and Antioxidant Effect after Oral Intake of Date (Phoenix dactylifera L.) Seeds-Based Products (Powder, Bread and Extract) by Human. Carine Platat, et al. Nutrients. 2019 Oct;11(10):2489. PMC6835432, F7
